Organism: Homo sapiens
EC: 3.1.1.1, 3.1.1.56

Function:
Involved in the detoxification of xenobiotics and in the activation of ester and amide prodrugs. Hydrolyzes aromatic and aliphatic esters, but has no catalytic activity toward amides or a fatty acyl-CoA ester. Hydrolyzes the methyl ester group of cocaine to form benzoylecgonine. Catalyzes the transesterification of cocaine to form cocaethylene. Displays fatty acid ethyl ester synthase activity, catalyzing the ethyl esterification of oleic acid to ethyloleate.

Reactions catalysed:
Irinotecan + Water => SN-38 + 1,4'-Bipiperidine-1'-carboxylic acid
NPC + Water => SN-38 + 4-Amino-1-piperidinecarboxylic acid
Isoniazid + Water => Isonicotinic acid + Hydrazine
Acetylisoniazid + Water => Acetylhydrazine + Isonicotinic acid
Capecitabine + Water => 5'-Deoxy-5-fluorocytidine + 1-Pentanol + Carbon dioxide

Enzyme or complex: Carboxylesterase 1 (Liver carboxylesterase 1, CES1, UniProt P23141)